EC 3.2.1.147: thioglucosidase (BRENDA) (part 2 of 9)
Reaction: A thioglucoside + H2O = a sugar + a thiol

Reaction and mechanism:
- a thioglucoside + H2O = a sugar + a thiol (reaction mechanism); Sinapis alba [Bhat 2019]
- a thioglucoside + H2O = a sugar + a thiol (the mechanism involves a first step acid-base catalyzed reaction with the formation of the glycosyl enzyme intermediate and the benzyl isothiocyanate obtained by the enzyme-independent Lossen rearrangement of the transient thiohydroximate-O-sulfonate, a sulfate anion and a proton are also released); Lepidium sativum [Iori 1996]

Natural substrates and products:
- MYR is a beta-thioglucosidase that hydrolyses glucosinolates to a variety of products such as isothiocyanates, thiocyanates, nitriles, epithionitriles, and oxazolidine-thiones depending on the nature of the glucosinolates. Glucosinolates are themselves biologically inactive, but glucosinolates hydrolytic products, such as thiocyanates, isothiocyanates, nitriles, and oxazolidine-2-thione, produced by MYR during processing of oilseed rape meal are biologically active. Glucosinolate profiles of wild-type and mutant plants, overview; Brassica napus [Borgen 2010]
- compositions and contents of glucosinolates in salt cress, Thellungiella halophila, at different developmental stages, HPLC-MS analysis, profiles, overview; Eutrema halophilum [Pang 2009]
- decomposition of glucosinolates in horseradish extract inoculated by endophytic fungi from horseradish, overview; Fusarium oxysporum, Macrophomina phaseolina, Setophoma terrestris, Paraphoma radicina, Paraphoma radicina E6, Paraphoma radicina E5, Fusarium oxysporum E3, Macrophomina phaseolina E2, Setophoma terrestris E4, Fusarium oxysporum E1 [Szuecs 2018]
- decomposition of glucosinolates in horseradish extract inoculated by endophytic fungi from horseradish, overview. Paraphoma radicina strain E5 shows a low overall activity on glucosinolates compared to other endophytic fungi; Paraphoma radicina, Paraphoma radicina E6, Paraphoma radicina E5 [Szuecs 2018]
- indole glucosinolates are in planta substrates for PYK10; Arabidopsis thaliana [Nakano 2017]
- induced by addition of 0.01% sinigrin and 6% mustard extract; Enterobacter cloacae, Enterobacter cloacae 506 [Tani 1974b]
- leaves of four-week old Brassica rapa plants that have been damaged by Psylliodes chrysocephala adults for one week are analyzed for their glucosinolates profiles, overview; Psylliodes chrysocephala [Beran 2018]
- myrosinase is a unique enzyme which catalyzes the hydrolysis of sulfur-containing secondary metabolites called glucosinolates; Sinapis alba [Besle 2010]
- myrosinases catalyze the hydrolysis of glucosinolates, a structurally distinct group of nitrogen- and sulfur-containing secondary metabolites; Arabidopsis thaliana [Zhou 2012]
- the degradation of glucosinolates is catalyzed by thioglucosidases called myrosinases and leads by default to the formation of isothiocyanates; Arabidopsis thaliana [Kissen 2009]
- the enzyme is normally physically segregated from the glucosinolates, but when the cells are damaged, e.g. during food preparation, mastication or injury by predators such as insects, the enzyme is released and catalyzes their hydrolysis of glucosinolates; Raphanus sativus [Shikita 1999]
- 1-methoxyindol-3-ylmethyl-glucosinolate + H2O -> 1-methoxyindol-3-ylmethyl isothiocyanate + D-glucose; Arabidopsis thaliana, Arabidopsis thaliana Col-0 [Zhao 2015]
- 2-hydroxybut-3-enylglucosinolate + H2O -> ?; Brassica napus [MacLeod 1986]
- 4-methoxyindol-3-ylmethyl-glucosinolate + H2O -> 4-methoxyindol-3-ylmethyl isothiocyanate + D-glucose; Arabidopsis thaliana, Arabidopsis thaliana Col-0 [Zhao 2015]
- a thioglucoside + H2O -> a sugar + a thiol; Fusarium oxysporum, Macrophomina phaseolina, Setophoma terrestris, Paraphoma radicina, Paraphoma radicina E6, Paraphoma radicina E5, Fusarium oxysporum E3, Macrophomina phaseolina E2, Setophoma terrestris E4, Fusarium oxysporum E1, Psylliodes chrysocephala, Arabidopsis thaliana, Arabidopsis thaliana Col-0 [Szuecs 2018, Beran 2018, Ahuja 2016]
- additional information; comment, then products: in intact plant tissues, the enzyme is physically separated from its GSL substrates (not stated); Brassica oleracea [Zhu 2010]
- glucobrassicin + H2O -> indol-3-ylmethylisothiocyanate + D-glucose; Fusarium oxysporum, Macrophomina phaseolina, Setophoma terrestris, Paraphoma radicina, Paraphoma radicina E6, Paraphoma radicina E5, Fusarium oxysporum E3, Macrophomina phaseolina E2, Setophoma terrestris E4, Fusarium oxysporum E1 [Szuecs 2018]
- glucocochlearin + H2O -> (1E)-2-methyl-N-(sulfooxy)butanimidothioic acid + D-glucose; Fusarium oxysporum, Macrophomina phaseolina, Setophoma terrestris, Paraphoma radicina, Fusarium oxysporum E3, Macrophomina phaseolina E2, Setophoma terrestris E4, Fusarium oxysporum E1 [Szuecs 2018]
- glucoiberin + H2O -> (1E)-4-(methylsulfinyl)-N-(sulfooxy)butanimidothioic acid + D-glucose; Fusarium oxysporum, Macrophomina phaseolina, Setophoma terrestris, Paraphoma radicina, Fusarium oxysporum E3, Macrophomina phaseolina E2, Setophoma terrestris E4, Fusarium oxysporum E1 [Szuecs 2018]
- gluconapin + H2O -> (1E)-N-(sulfooxy)pent-4-enimidothioic acid + D-glucose; Fusarium oxysporum, Macrophomina phaseolina, Setophoma terrestris, Paraphoma radicina [Szuecs 2018]
- glucoraphanin + H2O -> sulforaphane + D-glucose; Brassica oleracea var. italica [Roman 2018, Fahey 2015]
- indol-3-ylmethyl glucosinolate + H2O -> indol-3-ylmethyl isothiocyanate + D-glucose; Arabidopsis thaliana, Arabidopsis thaliana Col-0 [Zhao 2015]
- sinigrin + H2O -> (1Z)-N-(sulfooxy)but-3-enimidothioic acid + D-glucose; Fusarium oxysporum, Macrophomina phaseolina, Setophoma terrestris, Brassica oleracea var. italica [Szuecs 2018, Roman 2018, Fahey 2015]

Substrates and products:
- differences in basal activity of myrosinase isozymes, no activity with desulfosinigrin; Arabidopsis thaliana [Andersson 2009]
- enzyme PYK10 has in vitro myrosinase activity toward indole glucosinolates. PYK10 exhibits both O-glucosidase and S-glucosidase activity. No activity against sinigrin. PYK10 hydrolyzes both coumarin glucosides and glucosinolates, and accounts for the bulk of total myrosinase activity against indol-3-ylmethyl glucosinolate in Arabidopsis thaliana roots; Arabidopsis thaliana [Nakano 2017]
- enzyme retains the anomeric configuration at the cleavage point, the catalytic residue is a nucleophilic glutamate; Sinapis alba [Cottaz 1996]
- highest myrosinase activity is detected with allylglucosinolate. Activity with 3-butenylglucosinolate, 4-pentenylglucosinolate, and 4-methylsulfinylbutyl glucosinolate is 50-70% of that with allylglucosinolate, overview; Phyllotreta striolata [Beran 2014]
- hydrolysis of mustard oil glucosides to isothiocyanate, glucose and sulfate; Sinapis alba [Palmieri 1982]
- hydrolysis of rapeseed meal yields 1-cyano-2-hydroxy-3-butene, 5-vinyloxazolidine-2-thione, 3-butenylisothiocyanate and 4-pentenylisothiocyanate; Brassica napus, Sinapis alba [Srivastava 1974]
- myrosinase acts on glucosinolates to form an unstable aglycone intermediate that can rearrange spontaneously to form an isothiocyanate. Interaction of a protein called epithiospecifier protein with myrosinase diverts the reaction toward the production of epithionitriles or nitriles depending on the glucosinolate structure, while nitrile-specifier proteins, especially nitrile-specifier protein 2, NSP2, enable to generate nitriles in conjunction with myrosinase, tissue distributions of the specifier proteins, overview; Arabidopsis thaliana [Kissen 2009]
- myrosinase catalyzes hydrolysis of the S-glycosyl bond, O-beta glycosyl bond, and O-glycosyl bonds of glucosinolates; Aspergillus niger, Enterobacter cloacae, Aspergillus sydowii, Lepidium sativum, Enterococcus casseliflavus, Armoracia rusticana, Lepidium latifolium, Eutrema halophilum, Arabidopsis thaliana, Carica papaya, Sinapis alba, Brevicoryne brassicae, Brassica oleracea var. italica, Raphanus sativus, Brassica juncea, Eutrema japonicum, Capparis spinosa var. ovata, Ligilactobacillus agilis, Ligilactobacillus agilis R16, Enterococcus casseliflavus CP1 [Bhat 2019]
- myrosinase catalyzes hydrolysis of the S-glycosyl bond, O-beta glycosyl bond, and O-glycosyl bonds of glucosinolates. Ioszyme MYRI is maximally active against aliphatic glucosinolate followed by aromatic glucosinolates, and indole glucosinolates; Brassica napus [Bhat 2019]
- myrosinase catalyzes hydrolysis of the S-glycosyl bond, O-beta glycosyl bond, and O-glycosyl bonds of glucosinolates. Ioszyme MYRII is maximally active against aliphatic glucosinolate followed by aromatic glucosinolates, and indole glucosinolates; Brassica napus [Bhat 2019]
- myrosinase catalyzes hydrolysis of the S-glycosyl bond, O-beta glycosyl bond, and O-glycosyl bonds of glucosinolates. The enzyme from Crambe abyssinica is highly specific for epi-progoitrin; Crambe hispanica subsp. abyssinica [Bhat 2019]
- myrosinase in general catalyzes hydrolysis of the S-glycosyl bond, O-beta glycosyl bond, and O-glycosyl bonds of glucosinolates. Isozyme TGG1 is an ascorbate independent O-beta-glucosidase activity; Carica papaya [Bhat 2019]
- myrosinase-catalyzed deglycosylation of a glucosinolate releases beta-D-glucose and an unstable intermediate, which undergoes rearrangements to finally yield an isothiocyanate; Armoracia rusticana [Loebers 2014]
- no activity with sinigrin; Paraphoma radicina, Paraphoma radicina E6, Paraphoma radicina E5 [Szuecs 2018]
- recombinant TGG1 has weak ascorbic acid-independent O-beta-glucosidase activity with substrate specificity; Carica papaya [Nong 2010]
- substrate docking analysis. modeling of glucoraphanin and sinigrin into the regulatory and the active site, three-dimensional structure model of broccoli myrosinase, modeling and validation, overview; Brassica oleracea var. italica [Roman 2018]
- substrate specificity, overview; Arabidopsis thaliana [Zhou 2012]
- the enzyme does not catalyze a transglycosylation reaction either with alcohols or with other suitable glycosyl acceptors; Sinapis alba [Botti 1995]
- the enzyme is active with indole and aliphatic glucosinolates; Arabidopsis thaliana, Arabidopsis thaliana Col-0 [Zhao 2015]
- the enzyme is inactive towards glucovanillin and n-octyl-beta-D-glucopyranoside; Carica papaya [Nong 2010]
- the enzyme produces nitriles from desulfoglucosinolates; Escherichia coli, Escherichia coli VL8 [Bhat 2019]
- (2R)-2-hydroxy-2-phenylethylglucosinolate + H2O -> D-glucose + ? (i.e. glucosibarin); Brassica carinata, Brassica carinata BRK-147-A [Bellostas 2006]
- (2S)-2-hydroxy-3-butenyl glucosinolate + H2O -> D-glucose + (i.e. epi-progoitrin; product: presence of endogenous epithiospecifier protein directs the reaction toward formation of an epithionitrile); Brassica oleracea [Matusheski 2006]
- (R)-4-methylsulfinylbutyl glucosinolate + H2O i.e. glucoraphanin or GRP; products: (not stated); Brassica oleracea [Zhu 2010]
- 2-(4-hydroxyphenyl)ethylglucosinolate + H2O -> D-glucose + 4-(2-carboxy-1-hydroxyethyl)phenyl sulfate; Arabis hirsuta [Winde 2011]
- 2-(4-methoxyphenyl)ethylglucosinolate + H2O -> D-glucose + 4-(2-cyano-1-hydroxyethyl)phenyl sulfate + 4-(2-cyanoethyl)phenyl sulfate; Arabis soyeri [Winde 2011]
- 2-hydroxy-3-butenylglucosinolate + H2O -> 5-vinyl-2-oxazolidine thione + D-glucose; Arabidopsis thaliana [Kissen 2009]
- 2-hydroxy-3-butenylglucosinolate + H2O -> ?; Arabidopsis thaliana [Zhou 2012]
- 2-hydroxybut-3-enylglucosinolate + H2O -> ? ((S)-2-hydroxy-3-butenylglucosinolate, i.e. epi-progoitrin; product: a mixture of products which includes 1-cyano-2-hydroxy-3-butene, (R)-5-vinyloxazolidine-2-thione, D-glucose, HSO4- and elemental sulfur is formed without epithiospecifier protein at pH 5.9. These products as well as erythro-1-cyano-2-hydroxy-3,4-epithiobutanes and threo-1-cyano-2-hydroxy-3,4-epithiobutanes are formed by combination of the enzyme and epithiospecifier protein from various sources); Sinapis alba [Petroski 1986]
- 2-hydroxybut-3-enylglucosinolate + H2O -> ? (product: 5-vinyloxazolidine-2-thione is the sole product above pH 5.4, reaching a maximum at pH 8.0, whilst 1-cyano-2-hydroxybut-3-ene is the main product at low pH reaching a maximum at pH 3.4); Brassica napus [MacLeod 1986]
- 2-hydroxybut-3-enylglucosinolate + H2O -> ? (product: in absence of ascorbate 5-vinyloxazolidine-2-thione is the only product, whereas in the presence of added ascorbate 1-cyano-2-hydroxybut-3-ene is also formed); Brassica napus [MacLeod 1987]
- 2-nitrophenyl beta-D-glucopyranoside + H2O -> 2-nitrophenol + D-glucopyranose; Carica papaya [Nong 2010]
- 2-phenethylglucosinolate + H2O -> ? (product: in presence of ascorbic acid, isothiocyanate and nitrile are obtained but no thiocyanate); Lepidium sativum [Gil 1980b]
- 2-phenethylglucosinolate + H2O -> ? (product: nitrile formation is favoured at lower pH levels, the ratio of nitrile to isothiocyanate is directly related to the hydrogen ion concentration of the medium); Sinapis sp. [Gil 1980a]
- 2-phenylethylglucosinolate + H2O -> 2-phenylethyl-isothiocyanate + D-glucose; Arabidopsis thaliana [Kissen 2009]
- 2-phenylethylglucosinolate + H2O -> ?; Arabidopsis thaliana [Zhou 2012]
- 2-propenylglucosinolate + H2O -> 2-propenyl-isothiocyanate + D-glucose (epithiospecifier protein and nitrile-specifier protein can switch myrosinase-catalyzed degradation of 2-propenylglucosinolate from isothiocyanate to nitrile, only epithiospecifier protein generates the corresponding epithionitrile); Arabidopsis thaliana [Kissen 2009]
- 3-benzyloxypropylglucosinolate + H2O -> 3-benzyloxypropyl-isothiocyanate + D-glucose; Arabidopsis thaliana [Kissen 2009]
- 3-butenylglucosinolate + H2O -> 3-butenyl-isothiocyanate + D-glucose; Arabidopsis thaliana [Kissen 2009]
- 3-butenylglucosinolate + H2O -> ?; Phyllotreta striolata [Beran 2014]
- 3-deoxyglucotropaeolin + H2O -> ?; Lepidium sativum [Iori 1996]
- 3-methylthiopropylglucosinolate + H2O -> 3-methylthiopropyl-isothiocyanate + D-glucose; Arabidopsis thaliana [Kissen 2009]
- 4-(methylsulfinyl)butyl glucosinolate + H2O -> D-glucose + ? (i.e. glucoraphanin; product: presence of endogenous epithiospecifier protein directs the reaction toward formation of sulforaphane nitrile in place of the anticancerogenic sulforaphane); Brassica oleracea [Matusheski 2006]
- 4-benzyloxybutylglucosinolate + H2O -> 4-benzyloxybutyl-isothiocyanate + D-glucose; Arabidopsis thaliana [Kissen 2009]
- 4-deoxyglucotropaeolin + H2O -> ?; Lepidium sativum [Iori 1996]
- 4-hydroxybenzyl glucosinolate + H2O -> 4-hydroxybenzyl isothiocyanate + D-glucose; Psylliodes chrysocephala [Beran 2018]
- 4-hydroxybenzylglucosinolate + H2O -> D-glucose + 4-hydroxyphenylacetamide sulfate + ?; Sinapis arvensis [Winde 2011]
- 4-hydroxybenzylglucosinolate + H2O -> D-glucose + 4-hydroxyphenylacetonitrile sulfate + ?; Sinapis alba [Winde 2011]
- 4-methylsulfinylbutyl glucosinolate + H2O -> 4-methylsulfinylbutyl isothiocyanate + D-glucose (isolated from seeds of Sinapis alba); Psylliodes chrysocephala [Beran 2018]
- 4-methylsulfinylbutylglucosinolate + H2O -> 4-methylsulfinylbutyl-isothiocyanate + D-glucose; Arabidopsis thaliana [Kissen 2009]
- 4-methylsulfinylbutylglucosinolate + H2O -> ?; Arabidopsis thaliana, Phyllotreta striolata [Zhou 2012, Beran 2014]
- 4-methylsulfinylbutylglucosinolate + H2O -> ? (product: in presence of epithionitrile from Arabidopsis thaliana, formation of epithionitrile and nitrile. In presence of nitrile specifier protein from Pieris rapa, formation of nitrile); Sinapis alba [Burow 2006]
- 4-methylthiobutylglucosinolate + H2O -> 4-methylthiobutyl-isothiocyanate + D-glucose; Arabidopsis thaliana [Kissen 2009]
- 4-methylthiobutylglucosinolate + H2O -> ?; Arabidopsis thaliana [Zhou 2012]
- 4-methylthiobutylglucosinolate + H2O -> ? (product: in presence of epithionitrile from Arabidopsis thaliana, formation of epithionitrile and nitrile. In presence of nitrile specifier protein from Pieris rapa, formation of nitrile); Sinapis alba [Burow 2006]
- 4-methylumbelliferyl-beta-D-glucoside + H2O -> 4-methylumbelliferone + D-glucose; Arabidopsis thaliana [Nakano 2017]
- 4-nitrophenyl 2-acetamido-2-deoxy-1-thio-beta-D-glucopyranoside + H2O -> 4-nitrobenzenethiol + N-acetyl-D-glucosamine; Homo sapiens, Bacteroides thetaiotaomicron [Cetinbas 2006, Dennis 2006]
- 4-nitrophenyl beta-D-glucopyranoside + H2O -> 4-nitrophenol + beta-D-glucopyranose; Aspergillus niger, Aspergillus niger AKU 3302 [Ohtsuru 1973a]
- 4-nitrophenyl beta-D-glucopyranoside + H2O -> 4-nitrophenol + D-glucopyranose; Arabidopsis thaliana, Carica papaya [Andersson 2009, Nong 2010]
- 4-nitrophenyl beta-D-glucopyranoside + H2O -> 4-nitrophenol + D-glucopyranose (a poor substrate for ArMy2); Armoracia rusticana [Loebers 2014]
- 4-pentenylglucosinolate + H2O -> 4-pentenyl-isothiocyanate + D-glucose; Arabidopsis thaliana [Kissen 2009]
- 4-pentenylglucosinolate + H2O -> ?; Phyllotreta striolata [Beran 2014]
- 5-methylthiopentylglucosinolate + H2O -> 5-methylthiopentyl-isothiocyanate + D-glucose; Arabidopsis thaliana [Kissen 2009]
- 6-deoxyglucotropaeolin + H2O -> ?; Lepidium sativum [Iori 1996]
- 6-methylthiohexylglucosinolate + H2O -> 6-methylthiohexyl-isothiocyanate + D-glucose; Arabidopsis thaliana [Kissen 2009]
- 7-methylthioheptylglucosinolate + H2O -> 7-methylthioheptyl-isothiocyanate + D-glucose; Arabidopsis thaliana [Kissen 2009]
- 8-methylthiooctylglucosinolate + H2O -> 8-methylthiooctyl-isothiocyanate + D-glucose; Arabidopsis thaliana [Kissen 2009]
- allyl glucosinolate + H2O -> ?; Phyllotreta striolata [Beran 2014]
- allylglucosinolate + H2O -> ?; Brassica napus [MacLeod 1986]
- allylglucosinolate + H2O -> ? (product: conversion to 1-cyano-2,3-epithiopropane in presence of epithiospecifier protein, conversion to allyl cyanide in absence of epithiospecifier protein); Brassica oleracea, Brassica rapa, Sinapis alba, Crambe hispanica subsp. abyssinica, Armoracia rusticana [Petroski 1982]
- allylglucosinolate + H2O -> ? (product: in presence of ascorbic acid, isothiocyanate and nitrile are obtained but no thiocyanate); Lepidium sativum [Gil 1980b]
- allylglucosinolate + H2O -> ? (product: in presence of epithionitrile from Arabidopsis thaliana, formation of epithionitrile and nitrile. In presence of nitrile specifier protein from Pieris rapa, formation of nitrile); Sinapis alba [Burow 2006]
- allylglucosinolate + H2O -> ? (product: in presence of epithiospecifier protein 1-cyano-2,3-epithiopropane and allyl isothiocyanate are formed, in absence of epithiospecifier protein only allyl isothiocyanate is formed); Aspergillus sydowii, Sinapis alba [Petroski 1985]
- allylglucosinolate + H2O -> ? (product: nitrile formation is favoured at lower pH levels, the ratio of nitrile to isothiocyanate is directly related to the hydrogen ion concentration of the medium); Sinapis sp. [Gil 1980a]
- benzylglucosinolate + H2O -> ?; Lepidium sativum, Brassica napus, Arabidopsis thaliana [Gil 1980b, James 1991, Zhou 2012]
- benzylglucosinolate + H2O -> ? (product: in presence of epithionitrile from Arabidopsis thaliana, formation of epithionitrile and nitrile. In presence of nitrile specifier protein from Pieris rapa, formation of nitrile); Sinapis alba [Burow 2006]
- benzylglucosinolate + H2O -> benzylisothiocyanate + D-glucose + ? (nitrile-specifier proteins, especially nitrile-specifier protein 2, NSP2, in conjunction with myrosinase enable the enzyme to generate nitriles, overview); Arabidopsis thaliana [Kissen 2009]
- benzylglucosinolate + H2O -> D-glucose + hippuric acid + ?; Arabidopsis thaliana, Tropaeolum majus [Winde 2011]
- epi-progoitrin + H2O -> ?; Crambe hispanica subsp. abyssinica [Finiguerra 2001, Bernardi 2003]
- epi-progoitrin + H2O -> ? (i.e. 2(S)-2-hydroxy-3-butenyl glucosinolate); Sinapis alba [Braschi 2011]
- epigoitrin + H2O -> ?; Crambe hispanica subsp. abyssinica [Bhat 2019]
- glucoapparin + H2O -> ?; Brassica napus, Sinapis alba [Bjoerkman 1973]
- glucobrassicin + H2O -> ?; Brassica napus, Armoracia rusticana [James 1991, Loebers 2014]
- glucocheirolin + H2O -> ?; Brassica napus, Sinapis alba [Bjoerkman 1973]
- gluconasturtiin + H2O -> ?; Armoracia rusticana [Loebers 2014]
- gluconasturtiin + H2O -> D-glucose + ?; Brassica carinata, Brassica carinata BRK-147-A [Bellostas 2006]
- glucoraphanin + H2O -> sulforaphane + D-glucose; Brassica oleracea var. italica [Fahey 2015]
- glucoraphenin + H2O -> ? (3.8% of the activity with epi-progoitrin); Crambe hispanica subsp. abyssinica [Finiguerra 2001]
- glucosinalbin + H2O -> ?; Brassica napus, Sinapis alba, Raphanus sativus [Bjoerkman 1973, Jwanny 1995]
- glucosinalbin + H2O -> ? (9.5% of the activity with epi-progoitrin); Crambe hispanica subsp. abyssinica [Finiguerra 2001]
- glucosinolate + H2O -> isothiocyanate + thiocyanate + nitrile + epithionitrile + ?; Sinapis alba [Baasanjav-Gerber 2011]
- glucotropaeolin + H2O -> ?; Brassica napus, Sinapis alba, Lepidium sativum, Brevicoryne brassicae, Carica papaya [Bjoerkman 1973, Iori 1996, Pontoppidan 2001, Nong 2010]
- glucotropaeolin + H2O -> ? (7.8% of the activity with epi-progoitrin); Crambe hispanica subsp. abyssinica [Finiguerra 2001]
- glucotropaeolin + H2O -> D-glucose + ?; Brassica carinata, Brassica carinata BRK-147-A [Bellostas 2006]
- in intact plant tissues, the enzyme is physically separated from its GSL substrates; products: (not stated); Brassica oleracea [Zhu 2010]
- indol-3-ylmethyl glucosinolate + H2O -> (not stated); Brassica oleracea [Zhu 2010]
- indol-3-ylmethyl glucosinolate + H2O -> indo-3-ylmethyl isothiocyanate + D-glucose (high activity); Arabidopsis thaliana [Nakano 2017]
- indolyl-3-methylglucosinolate + H2O -> indolyl-3-methyl-isothiocyanate + D-glucose; Arabidopsis thaliana [Kissen 2009]
- nasturtin + H2O -> ? (best substrate, i.e. 2-phenylethyl glucosinolate); Sinapis alba [Braschi 2011]
- neo-glucobrassicin + H2O -> ?; Brassica napus [James 1991]
- p-hydroxybenzylglucosinolate + H2O -> ?; Brassica napus [Chen 1999]
- p-nitrophenyl beta-D-glucopyranoside + H2O -> ?; Enterobacter cloacae, Aspergillus sydowii, Raphanus sativus, Sinapis alba [Tani 1974a, Ohtsuru 1969b, Shikita 1999, Botti 1995]
- p-nitrophenyl beta-D-glucopyranoside + H2O -> p-nitrophenol + D-glucose; Brevicoryne brassicae [Pontoppidan 2001]
- phenylethylglucosinolate + H2O -> ?; Brassica napus [James 1991]
- progoitrin + H2O -> (1E,3S)-3-hydroxy-n-(sulfooxy)pent-4-enimidothioic acid + D-glucose; Crambe hispanica subsp. abyssinica [Bhat 2019]
- progoitrin + H2O -> ?; Brassica napus, Sinapis alba, Brevicoryne brassicae, Raphanus sativus, Crambe hispanica subsp. abyssinica [Bjoerkman 1973, Scofield 1990, James 1991, Bones 1996, Jwanny 1995, Bernardi 2003]
- progoitrin + H2O -> ? (9.8% of the activity with epi-progoitrin); Crambe hispanica subsp. abyssinica [Finiguerra 2001]
- progoitrin + H2O -> ? (product: mainly oxazolidine-2-thione in the absence of epithiospecifier protein and mainly epithionitrile in the presence of epithiospecifier protein); Crambe hispanica subsp. abyssinica [Bones 1996]
- scopolin + H2O -> ?; Arabidopsis thaliana [Nakano 2017]
- sinalbin + H2O -> ?; Sinapis alba [Cordeiro 2014]
- sinalbin + H2O -> ? (i.e. 4-hydroxybenzyl glucosinolate); Sinapis alba [Braschi 2011]
- sinigrin + H2O -> (1Z)-N-(sulfooxy)but-3-enimidothioic acid + D-glucose; Crambe hispanica subsp. abyssinica, Sinapis alba, Brassica nigra, Brassica juncea var. juncea, Brassica oleracea var. gemmifera, Brassica oleracea, Lepidium latifolium, Brassica oleracea var. italica [Bhat 2019, Okunade 2015, Wang 2018, Wang 2015, Bhat 2015, Fahey 2015]
- sinigrin + H2O -> (1Z)-N-(sulfooxy)but-3-enimidothioic acid + D-glucose (best substrate); Brevicoryne brassicae [Bhat 2019]
- sinigrin + H2O -> ?; Sinapis alba, Brassica oleracea, Armoracia rusticana, Arabidopsis thaliana, Raphanus sativus [Cordeiro 2014, Mahn 2014, Dosz 2014, Loebers 2014, Zhou 2012, Lim 2015]

References:
[MacLeod 1987] MacLeod, A.J.; Rossiter, J.T. Degradation of 2-hydroxybut-3-enylglucosinolate (progoitrin) (1987), Phytochemistry, 26, 669-673.
[Petroski 1986] Petroski, R.J. Stereoselectivity of the interaction of thioglucoside glucohydrolase and epithiospecifier protein from various sources (1986), Plant Sci., 44, 85-88.
[MacLeod 1986] MacLeod, A.J.; Rossiter, J.T. Isolation and examination of thioglucoside glucohydrolase from seeds of Brassica napus (1986), Phytochemistry, 25, 1047-1051.
[Petroski 1985] Petroski, R.J.; Kwolek, W.F. Interaction of a fungal thioglucoside glycohydrolase and cruciferous plant epithiospecifier protein to form 1-cyanoepithioalkanes: implication of an allosteric mechanism (1985), Phytochemistry, 24, 213-216.
[Petroski 1982] Petroski, R.J.; Tookey, H.L. Interactions of thioglucoside glucohydrolase and epithiospecifier protein of cruciferous plants to form 1-cyanoepithioalkanes (1982), Phytochemistry, 21, 1903-1905.
[Palmieri 1982] Palmieri, S.; Leoni, O.; Iori, R. A steady-state kinetics study of myrosinase with direct ultraviolet spectrophotometric assay (1982), Anal. Biochem., 123, 320-324.
[Gil 1980a] Gil, V.; MacLeod, A.J. The effects of pH on glucosinolate degradation by a thioglucoside glucohydrolase preparation (1980), Phytochemistry, 19, 2547-2551.
[Gil 1980b] Gil, V.; MacLeod, A.J. Effects of a Lepidium sativum enzyme preparation on the degradation of glucosinolates (1980), Phytochemistry, 19, 2071-2076.
[Tani 1974a] Tani, N.; Ohtsuru, M.; Hata, T. Purification and general characteristics of bacterial myrosinase produced by Enterobacter cloacae (1974), Agric. Biol. Chem., 38, 1623-1630.
[Tani 1974b] Tani, N.; Ohtsuru, M.; Hata, T. Isolation of myrosinase producing microorganism (1974), Agric. Biol. Chem., 38, 1617-1622.
[Srivastava 1974] Srivastava, V.K.; Hill, D.C. Glucosinolate hydrolytic products given by Sinapis alba, and Brassica napus thioglucosidases (1974), Phytochemistry, 13, 1043-1046.
[Ohtsuru 1973a] Ohtsuru, M.; Hata, T. General characterization of the intracellular myrosinase from Aspergillus niger (1973), Agric. Biol. Chem., 37, 2543-2548.
[Bjoerkman 1973] Bjoerkman, R.; Loennerdal, B. Studies on myrosinases. III. Enzymatic properties of myrosinases from Sinapis alba and Brassica napus seeds (1973), Biochim. Biophys. Acta, 327, 121-131.
[Ohtsuru 1969b] Ohtsuru, M.; Tsuruo, I.; Hata, T. Studies on fungous myrosinase. Part III. On the beta-glucosidase activity of fungous myrosinase and the relationship of fungous and plant myrosinases to beta-glucosidases (1969), Agric. Biol. Chem., 33, 1320-1325.
[Scofield 1990] Scofield, A.M.; Rossiter, J.T.; Witham, P.; Kite, G.C.; Nash, R.J.; Fellows, E. Inhibition of thioglucosidase-catalysed glucosinolate hydrolysis by castanospermine and related alkaloids (1990), Phytochemistry, 29, 107-109.
[James 1991] James, D.C.; Rossiter, J.T. Development and characteristics of myrosinase in Brassica napus during early seedling growth (1991), Physiol. Plant., 82, 163-170.
[Bones 1996] Bones, A.M.; Rossiter, J.T. The myrosinase-glucosinolate system, its organisation and biochemistry (1996), Physiol. Plant., 97, 194-208.
[Shikita 1999] Shikita, M.; Fahey, J.W.; Golden, R.R.; Holtzclaw, W.D.; Talalay, P. An unusual case of uncompetitive activation' by ascorbic acid: purification and kinetic properties of a myrosinase from Raphanus sativus seedlings (1999), Biochem. J., 341, 725-732.
[Jwanny 1995] Jwanny, E.W.; El-Sayed, S.T.; Rashad, M.M.; Mahmoud, A.E.; Abdallah, N.M. Myrosinase from roots of Raphanus sativus (1995), Phytochemistry, 39, 1301-1303.
[Chen 1999] Chen, S.; Halkier, B.A. Functional expression and characterization of the myrosinase MYR1 from Brassica napus in Saccharomyces cerevisiae (1999), Protein Expr. Purif., 17, 414-420.
[Iori 1996] Iori, R.; Rollin, P.; Streicher, H.; Thiem, J.; Palmieri, S. The myrosinase-glucosinolate interaction mechanism studied using some synthetic competitive inhibitors (1996), FEBS Lett., 385, 87-90.
[Botti 1995] Botti, M.G.; Taylor, M.G.; Botting, N.P. Studies on the mechanism of myrosinase. Investigation of the effect of glycosyl acceptors on enzymatic activity (1995), J. Biol. Chem., 270, 20530-20535.
[Cottaz 1996] Cottaz, S.; Henrissat, B.; Driguez, H. Mechanism-based inhibition and stereochemistry of glucosinolate hydrolysis by myrosinase (1996), Biochemistry, 35, 15256-15259.
[Pontoppidan 2001] Pontoppidan, B.; Ekbom, B.; Eriksson, S.; Meijer, J. Purification and characterization of myrosinase from the cabbage aphid (Brevicoryne brassicae), a brassica herbivore (2001), Eur. J. Biochem., 268, 1041-1048.
[Finiguerra 2001] Finiguerra, M.G.; Iori, R.; Palmieri, S. Soluble and total myrosinase activity in defatted Crambe abyssinica meal (2001), J. Agric. Food Chem., 49, 840-845.
[Bernardi 2003] Bernardi, R.; Finiguerra, M.G.; Rossi, A.A.; Palmieri, S. Isolation and biochemical characterization of a basic myrosinase from ripe Crambe abyssinica seeds, highly specific for epi-progoitrin (2003), J. Agric. Food Chem., 51, 2737-2744.
[Burow 2006] Burow, M.; Markert, J.; Gershenzon, J.; Wittstock, U. Comparative biochemical characterization of nitrile-forming proteins from plants and insects that alter myrosinase-catalysed hydrolysis of glucosinolates (2006), FEBS J., 273, 2432-2446.
[Matusheski 2006] Matusheski, N.V.; Swarup, R.; Juvik, J.A.; Mithen, R.; Bennett, M.; Jeffery, E.H. Epithiospecifier protein from broccoli (Brassica oleracea L. ssp. italica) inhibits formation of the anticancer agent sulforaphane (2006), J. Agric. Food Chem., 54, 2069-2076.
[Bellostas 2006] Bellostas, N.; Sörensen, J.C.; Sörensen, H. Micellar electrokinetic capillary chromatography - synchronous monitoring of substrate and products in the myrosinase catalysed hydrolysis of glucosinolates (2006), J. Chromatogr. A, 1130, 246-252.
[Cetinbas 2006] Cetinbas, N.; Macauley, M.S.; Stubbs, K.A.; Drapala, R.; Vocadlo, D.J. Identification of Asp174 and Asp175 as the Key Catalytic Residues of Human O-GlcNAcase by Functional Analysis of Site-Directed Mutants (2006), Biochemistry, 45, 3835-3844.
[Dennis 2006] Dennis, R.J.; Taylor, E.J.; Macauley, M.S.; Stubbs, K.A.; Turkenburg, J.P.; Hart, S.J.; Black, G.N.; Vocadlo, D.J.; Davies, G.J. Structure and mechanism of a bacterial beta -glucosaminidase having O-GlcNAcase activity (2006), Nat. Struct. Mol. Biol., 13, 365-371.
[Besle 2010] Besle, A.; Brazzolotto, X.; Tatibouet, A.; Cerniauskaite, D.; Gallienne, E.; Rollin, P.; Burmeister, W.P. A micromolar O-sulfated thiohydroximate inhibitor bound to plant myrosinase (2010), Acta Crystallogr. Sect. F, 66, 152-155.
[Zhu 2010] Zhu, N.; Soendergaard, M.; Jeffery, E.H.; Lai, R.H. The impact of loss of myrosinase on the bioactivity of broccoli products in F344 rats (2010), J. Agric. Food Chem., 58, 1558-1563.
[Kissen 2009] Kissen, R.; Bones, A.M. Nitrile-specifier proteins involved in glucosinolate hydrolysis in Arabidopsis thaliana (2009), J. Biol. Chem., 284, 12057-12070.
[Borgen 2010] Borgen, B.H.; Thangstad, O.P.; Ahuja, I.; Rossiter, J.T.; Bones, A.M. Removing the mustard oil bomb from seeds: transgenic ablation of myrosin cells in oilseed rape (Brassica napus) produces MINELESS seeds (2010), J. Exp. Bot., 61, 1683-1697.
[Pang 2009] Pang, Q.; Chen, S.; Li, L.; Yan, X. Characterization of glucosinolate--myrosinase system in developing salt cress Thellungiella halophila (2009), Physiol. Plant., 136, 1-9.
[Andersson 2009] Andersson, D.; Chakrabarty, R.; Bejai, S.; Zhang, J.; Rask, L.; Meijer, J. Myrosinases from root and leaves of Arabidopsis thaliana have different catalytic properties (2009), Phytochemistry, 70, 1345-1354.
[Nong 2010] Nong, H.; Zhang, J.M.; Li, D.Q.; Wang, M.; Sun, X.P.; Zhu, Y.J.; Meijer, J.; Wang, Q.H. Characterization of a novel beta-thioglucosidase CpTGG1 in Carica papaya and its substrate-dependent and ascorbic acid-independent O-beta-glucosidase activity (2010), J. Integr. Plant Biol., 52, 879-890.
[Baasanjav-Gerber 2011] Baasanjav-Gerber, C.; Monien, B.H.; Mewis, I.; Schreiner, M.; Barillari, J.; Iori, R.; Glatt, H. Identification of glucosinolate congeners able to form DNA adducts and to induce mutations upon activation by myrosinase (2011), Mol. Nutr. Food Res., 55, 783-792.
[Winde 2011] Winde, I.; Wittstock, U. Insect herbivore counteradaptations to the plant glucosinolate-myrosinase system (2011), Phytochemistry, 72, 1566-1575.
[Braschi 2011] Braschi, I.; Leoni, O.; Cinti, S.; Palmieri, S.; Gessa, C. Activity of myrosinase from Sinapis alba seeds immobilized into Ca-polygalacturonate as a simplified model of soil-root interface mucigel (2011), Plant Soil, 339, 209-218.
[Cordeiro 2014] Cordeiro, R.P.; Wu, C.; Holley, R.A. Contribution of endogenous plant myrosinase to the antimicrobial activity of deodorized mustard against Escherichia coli O157:H7 in fermented dry sausage (2014), Int. J. Food Microbiol., 189, 132-138.
[Mahn 2014] Mahn, A.; Angulo, A.; Cabanas, F. Purification and characterization of broccoli (Brassica oleracea var. italica) myrosinase (beta-thioglucosidase glucohydrolase) (2014), J. Agric. Food Chem., 62, 11666-11671.
[Dosz 2014] Dosz, E.B.; Ku, K.M.; Juvik, J.A.; Jeffery, E.H. Total myrosinase activity estimates in brassica vegetable produce (2014), J. Agric. Food Chem., 62, 8094-8100.
[Loebers 2014] Loebers, A.; Mueller-Uri, F.; Kreis, W. A young root-specific gene (ArMY2) from horseradish encoding a MYR II myrosinase with kinetic preference for the root-specific glucosinolate gluconasturtiin (2014), Phytochemistry, 99, 26-35.
[Zhou 2012] Zhou, C.; Tokuhisa, J.G.; Bevan, D.R.; Esen, A. Properties of beta-thioglucoside hydrolases (TGG1 and TGG2) from leaves of Arabidopsis thaliana (2012), Plant Sci., 191-192, 82-92.
[Lim 2015] Lim, S.; Lee, E.; Kim, J. Decreased sulforaphene concentration and reduced myrosinase activity of radish (Raphanus sativus L.) root during cold storage (2015), Postharvest Biol. Technol., 100, 219-225.
[Beran 2014] Beran, F.; Pauchet, Y.; Kunert, G.; Reichelt, M.; Wielsch, N.; Vogel, H.; Reinecke, A.; Svatos, A.; Mewis, I.; Schmid, D.; Ramasamy, S.; Ulrichs, C.; Hansson, B.S.; Gershenzon, J.; Heckel, D.G. Phyllotreta striolata flea beetles use host plant defense compounds to create their own glucosinolate-myrosinase system (2014), Proc. Natl. Acad. Sci. USA, 111, 7349-7354.
[Szuecs 2018] Szuecs, Z.; Plaszko, T.; Cziaky, Z.; Kiss-Szikszai, A.; Emri, T.; Bertoti, R.; Sinka, L.T.; Vasas, G.; Gonda, S. Endophytic fungi from the roots of horseradish (Armoracia rusticana) and their interactions with the defensive metabolites of the glucosinolate - myrosinase - isothiocyanate system (2018), BMC Plant Biol., 18, 85 .
[Bhat 2019] Bhat, R.; Vyas, D. Myrosinase insights on structural, catalytic, regulatory, and environmental interactions (2019), Crit. Rev. Biotechnol., 39, 508-523 .
[Okunade 2015] Okunade, O.A.; Ghawi, S.K.; Methven, L.; Niranjan, K. Thermal and pressure stability of myrosinase enzymes from black mustard (Brassica nigra L. W.D.J. Koch. var. nigra), brown mustard (Brassica juncea L. Czern. var. juncea) and yellow mustard (Sinapsis alba L. subsp. maire) seeds (2015), Food Chem., 187, 485-490 .
[Wang 2018] Wang, J.; Barba, F.J.; Soerensen, J.C.; Frandsen, H.B.; S?rensen, S.; Olsen, K.; Orlien, V. High pressure effects on myrosinase activity and glucosinolate preservation in seedlings of Brussels sprouts (2018), Food Chem., 245, 1212-1217 .
[Roman 2018] Roman, J.; Castillo, A.; Cottet, L.; Mahn, A. Kinetic and structural study of broccoli myrosinase and its interaction with different glucosinolates (2018), Food Chem., 254, 87-94 .
[Beran 2018] Beran, F.; Sporer, T.; Paetz, C.; Ahn, S.J.; Betzin, F.; Kunert, G.; Shekhov, A.; Vassao, D.G.; Bartram, S.; Lorenz, S.; Reichelt, M. One pathway is not enough the cabbage stem flea beetle Psylliodes chrysocephala uses multiple strategies to overcome the glucosinolate-myrosinase defense in its host plants (2018), Front. Plant Sci., 9, 1754 .
[Wang 2015] Wang, Z.; Yang, R.; Guo, L.; Fang, M.; Zhou, Y.; Gu, Z. Effects of abscisic acid on glucosinolate content, isothiocyanate formation and myrosinase activity in cabbage sprouts (2015), Int. J. Food Sci. Technol., 50, 1839-1846 .
[Bhat 2015] Bhat, R.; Kaur, T.; Khajuria, M.; Vyas, R.; Vyas, D. Purification and characterization of a novel redox-regulated isoform of myrosinase (beta-thioglucoside glucohydrolase) from Lepidium latifolium L. (2015), J. Agric. Food Chem., 63, 10218-10226 .
[Zhao 2015] Zhao, Y.; Wang, J.; Liu, Y.; Miao, H.; Cai, C.; Shao, Z.; Guo, R.; Sun, B.; Jia, C.; Zhang, L.; Gigolashvili, T.; Wang, Q. Classic myrosinase-dependent degradation of indole glucosinolate attenuates fumonisin B1-induced programmed cell death in Arabidopsis (2015), Plant J., 81, 920-933 .
[Nakano 2017] Nakano, R.T.; Pislewska-Bednarek, M.; Yamada, K.; Edger, P.P.; Miyahara, M.; Kondo, M.; Boettcher, C.; Mori, M.; Nishimura, M.; Schulze-Lefert, P.; Hara-Nishimura, I.; Bednarek, P. PYK10 myrosinase reveals a functional coordination between endoplasmic reticulum bodies and glucosinolates in Arabidopsis thaliana (2017), Plant J., 89, 204-220 .
[Fahey 2015] Fahey, J.W.; Holtzclaw, W.D.; Wehage, S.L.; Wade, K.L.; Stephenson, K.K.; Talalay, P. Sulforaphane bioavailability from glucoraphanin-rich broccoli control by active endogenous myrosinase (2015), PLoS ONE, 10, e0140963 .
[Ahuja 2016] Ahuja, I.; de Vos, R.C.; Rohloff, J.; Stoopen, G.M.; Halle, K.K.; Ahmad, S.J.; Hoang, L.; Hall, R.D.; Bones, A.M. Arabidopsis myrosinases link the glucosinolate-myrosinase system and the cuticle (2016), Sci. Rep., 6, 38990 .